Trafficking of Heme and Porphyrins in Metazoa
PMC2769250

Possible Homo sapiens genes, matched automatically to the figure's text: ALAD, UROS, UROD, ABCB6, CPOX
